XMP biosynthesis via de novo pathway in Staphylococcus aureus (strain USA300)

Class: Purine metabolism

Sub-pathway: XMP from IMP
Step 1 of 1: Inosine-5'-monophosphate dehydrogenase, gene guaB (SAUSA300_0388), UniProt Q2FJM6, EC 1.1.1.205
  IMP + NAD(+) + H2O = XMP + NADH + H(+) [RHEA:11708]
  Cofactors: K(+)
  Regulation: Mycophenolic acid (MPA) is a non-competitive inhibitor that prevents formation of the closed enzyme conformation by binding to the same site as the amobile flap. In contrast, mizoribine monophosphate (MZP) is a competitive inhibitor that induces the closed conformation. MPA is a potent inhibitor of mammalian IMPDHs but a poor inhibitor of the bacterial enzymes. MZP is a more potent inhibitor of bacterial IMPDH.
  Evidence for the pathway: by sequence model
